Pathway figure: Identification of Transcripts Potentially Involved in Neural Tube Closure Using RNA-sequencing
Paper: Identification of Transcripts Potentially Involved in Neural Tube Closure Using RNA-sequencing. Lexy M. Kindt, et al. Genesis. 2018 Mar;56(3):e23096-e23096. PMC6616371, F4
Automatic matches of the figure's words to Homo sapiens gene names (unchecked): GRB2, RAF1, ELK1

Caption: A) Danio rerio FGF signaling pathway. Colored stars used as in . B) Table of differentially expressed genes represented in the FGF pathway and corresponding expression ratios from the RNA-sequencing data analysis.
